Organism: Homo sapiens

Receptors in cell-cell communication lists:
- RTN4 (Reticulon-4): listed by Cellinker (via LIANA), NicheNet v2
- CNTN1 (Contactin-1): listed by NicheNet v2
- CNTN1+CNTNAP1: listed by Cellinker (via LIANA)
- CNTNAP1 (Contactin-associated protein 1): listed by NicheNet v2

Ligand: KCNA1
Protein name: Potassium voltage-gated channel subfamily A member 1